# Gamma-aminobutyric acid receptor subunit alpha-6 (gene GABRA6, UniProt Q16445, HMDBP08203, locus 5q34); also called GABA(A) receptor subunit alpha-6

Organism: Homo sapiens
Location: Cell membrane; Multi-pass membrane protein; Multi-pass membrane protein; Cell junction; synapse; postsynaptic cell membrane
General function: Involved in ion transport
Specific function: GABA, the major inhibitory neurotransmitter in the vertebrate brain, mediates neuronal inhibition by binding to the GABA/benzodiazepine receptor and opening an integral chloride channel
Domains: Neur_chan_LBD (PF02931), Neur_chan_memb (PF02932)

## Associated metabolites
Chloride ion; gamma-Aminobutyric acid; Lorazepam (PMID 20138190, 11752090, 18384456); Ethchlorvynol (PMID 17139284, 17016423); Temazepam (PMID 18384456, 20138190); Butabarbital (PMID 10209232, 11264449); Butalbital (PMID 10209232, 11264449); Talbutal (PMID 10209232, 11264449); Pentobarbital (PMID 10209232, 11264449); Clobazam (PMID 11752090, 18384456); Meprobamate (PMID 9067327, 19244096); Alpha-hydroxyalprazolam (PMID 18384456); Secobarbital (PMID 10209232, 11264449); Metharbital (PMID 10209232, 11264449); Chlordiazepoxide (PMID 11752090, 18384456); Thiopental (PMID 10209232, 11264449); Clorazepate (PMID 11752090, 18384456); Midazolam (PMID 11752090, 18384456); Flurazepam (PMID 11752090, 18384456); Primidone (PMID 10209232, 11264449); Oxazepam (PMID 11752090, 18384456); Methylphenobarbital (PMID 10209232, 11264449, 21194017); Triazolam (PMID 11752090, 18384456); Amobarbital (PMID 10209232, 11264449); Aprobarbital (PMID 10209232, 11264449); Butethal (PMID 10209232, 11264449); Heptabarbital (PMID 10209232, 11264449); 3'-Hydroxyhexobarbital (PMID 10209232, 11264449); Flunitrazepam (PMID 16554486, 20638393, 17976880); Bromazepam (PMID 18384456); Nitrazepam (PMID 11752090, 18384456); Ethanol (PMID 17591544, 12921221); Benzodiazepine

## Gene Ontology
Component: cell part; postsynaptic membrane; membrane; membrane part; intrinsic to membrane; integral to membrane
Function: molecular transducer activity; gaba-a receptor activity; gaba receptor activity; extracellular ligand-gated ion channel activity; ligand-gated ion channel activity; ion channel activity; ion transmembrane transporter activity; substrate-specific transmembrane transporter activity; transmembrane transporter activity; transmembrane receptor activity; receptor activity; transporter activity; signal transducer activity
Process: g-protein coupled receptor protein signaling pathway; ion transport; anion transport; inorganic anion transport; cell surface receptor linked signaling pathway; signaling pathway; signaling; transport; establishment of localization; gamma-aminobutyric acid signaling pathway; chloride transport

## References
PMID 14702039, PMID 15489334, PMID 16959974, PMID 8632757